Pathway for the endogenous synthesis of arginine
Modeling age‐dependent developmental changes in the expression of genes involved in citrulline synthesis using pig enteroids. Mahmoud A. Mohammad, et al. Physiol Rep. 2020 Nov;8(21):e14565. PMC7660678, F1

Pathway for the endogenous synthesis of arginine. Metabolites (circles) and enzymes (hexagons) are depicted. GLU, glutamate; PRO, proline; CO2, carbon dioxide; NH3, ammonia; CP, carbamoylphosphate; NAG, N‐acetylglutamate; NO, nitric oxide; OAT, ornithine aminotransferase; CPS1, carbamoylphosphate synthetase I; NAGS, N‐acetylglutamate synthase; OTC, ornithine transcarbamylase; ASS1, argininosuccinate synthase; ASL, argininosuccinate lyase; NOS, nitric oxide synthase; ARG1 and ARG2, arginase I and II, respectively. Enzymes within the grayed area are mitochondrial and the rest cytosolic. Whereas CPS1, NAGS, and OTC are only present in enterocytes (and hepatocytes), OAT, ASS1, and ASL are widely expressed in other tissues (mainly in kidney)

Candidate Homo sapiens genes, from OCR of the figure and alias matching: NAGS, CP, OAT, ARG2, ARG1
